CPLX2: innate immunity interactions
Curated in InnateDB. Organism: Homo sapiens.

APP interacts with CPLX2 (physical association). protein array, PMID 21832049